Reaction: D-glucose (MNXM1364061) + pyrroloquinoline quinone (MNXM601) = D-glucono-1,5-lactone (MNXM1369177) + H(+) (MNXM1) + pyrroloquinoline quinol (MNXM765)
Mass and charge balanced.

The same reaction in each source database:
- ModelSEED: D-Glucose + Pyrroloquinoline-quinone = Gluconolactone + PQQH2

Names: glucose dehydrogenase [pyrroloquinoline-quinone]; RXNIM-3886

Source identifiers: ModelSEED rxn12200
MetaNetX MNXR136807
